(1S,4R)-Iso-dihydrocarvone
KEGG compound C11401

## Properties
- Formula: C10H16O
- Exact mass: 152.1201
- Mol weight: 152.23

## Reactions
- (1R,4R)-Dihydrocarvone <=> (1S,4R)-Iso-dihydrocarvone (R06380)
- (1S,2S,4R)-Iso-dihydrocarveol + NAD+ <=> (1S,4R)-Iso-dihydrocarvone + NADH + H+ (R06382, EC 1.1.1.296)
- (1S,2R,4R)-Neoiso-dihydrocarveol + NAD+ <=> (1S,4R)-Iso-dihydrocarvone + NADH + H+ (R06384, EC 1.1.1.296)
- (1S,4R)-Iso-dihydrocarvone + NADPH + Oxygen + H+ <=> (3S,6R)-6-Isopropenyl-3-methyl-2-oxo-oxepanone + NADP+ + H2O (R06388, EC 1.14.13.105)

## Pathways
- Limonene and pinene degradation (map00903)

## Classification
- Lipids > PR  Prenol lipids > PR01 Isoprenoids > PR0102 C10 isoprenoids (monoterpenes) > PR010209 Menthane monoterpenoids

## Cross-references
- PubChem: 13575
- ChEBI: 166
- LIPIDMAPS: LMPR0102090036
- KNApSAcK: C00010947
- J-GLOBAL: J479.690J
